Curated chemical-gene interactions, Comparative Toxicogenomics Database
Organism: Homo sapiens

The compound results in decreased expression of mRNA:
- MITF, TYR (PMID 23489423)

The compound results in decreased activity of protein:
- NAT1 (PMID 22835378)

Interactions in context:
- [the compound results in decreased activity of ALDH2 protein] which results in decreased metabolism of Nitroglycerin (PMID 18272654)
- the compound analog binds to and results in decreased activity of CTSK protein (PMID 15896958)
- Acetyl Coenzyme A inhibits the reaction [the compound results in decreased activity of NAT1 protein] (PMID 22835378)
- the compound inhibits the reaction [Ethanol inhibits the reaction [Rosiglitazone results in increased activity of PPARG protein]] (PMID 17030193)

Compound: Cyanamide (MeSH D003484)
